SRCAP: pathway-derived functional interactions
Reactome functional interaction network. Organism: Homo sapiens.

- SRCAP acts on [catalysis, same complex, shared input] TCF7L1, TCF7L2.
- SRCAP acts on [catalysis] AXIN1, CCND1, EN1, EN2, MMP7, MYC, MYCL, MYCN, PPARD, TBXT.
- SRCAP is acted on by [expression control, same complex, shared input] EP300.
- SRCAP is acted on by [expression control] BATF, BCL11A, BCL3, CHD2, E2F6, EBF1, EGR1, GABPA, HDAC2, HEY1, HNF4A, HNF4G, IRF4, JUND, MEF2A, MEF2C, NFKB1, PAX5, PBX3, POU2F2, RAD21, RXRA, SP1, SPI1, SRF, STAT3, TBP, TCF12, YY1, ZEB1.
- SRCAP is functionally linked, without direction, to [same complex, shared input] BCL9, CREBBP, CTNNB1, LEF1, PYGO1, PYGO2, SMAD1, SMAD4.